Pathway figure: Modulation of Nrf-2/HO-1 Signaling Axis by Carthamus tinctorius L. Alleviates Vascular Inflammation in Human Umbilical Vein Endothelial Cells
Paper: The Modulation of Nrf-2/HO-1 Signaling Axis by Carthamus tinctorius L. Alleviates Vascular Inflammation in Human Umbilical Vein Endothelial Cells. Yun Jung Lee, et al. Plants (Basel). 2021 Dec;10(12):2795. PMC8704092, F9

Caption: Schematic diagram of the effects of flowers of C. tinctorius in vascular inflammation of HUVEC. The potential role of flowers of C. tinctorius as a beneficial therapeutic herb inhibited vascular inflammation via ROS/NF-kB pathway. However, modulation of Nrf-2/HO-1/CO signaling axis is involved in its vascular protection in vascular endothelial cells.
